The different RNA export pathways

Organism: Plasmodium falciparum 3D7
Source: Malaria Parasite Metabolic Pathways (MPMP)

Category: Genetic Information Processing > Transcription- Biogenesis of RNA

Proteins in the map:
- ALY: PF3D7_0615700 (tho complex subunit 4, putative)
- Arx1: PF3D7_1428300 (proliferation-associated protein 2g4, putative)
- CBC: PF3D7_0303100 (CLP1 P-loop domain-containing protein.)
- Exp-5: PF3D7_0302900 (exportin-1, putative)
- Exp-T: PF3D7_1315900 (exportin-T, putative)
- Mtr2: PF3D7_1242700 (40S ribosomal protein S17, putative)
- Nmd3: PF3D7_0729300 (60S ribosomal export protein NMD3, putative)
- p15: PF3D7_1429800 (coatamer beta subunit, putative)
- PHAX: PF3D7_1021900 (PHAX domain-containing protein)
- polyribonucleotide 5'-hydroxyl-kinase clp1, putative: PF3D7_0821600
- RanGTP: PF3D7_1117700 (GTP-binding nuclear protein RAN/TC4)
- RNA lariat debranching enzyme: PF3D7_1220400 (debranching enzyme-associated ribonuclease, putative)
- RNA lariat debranching enzyme (EC 3.1.4.-): PF3D7_1340600 (RNA lariat debranching enzyme, putative)
- TAP: PF3D7_0505500 (DNA mismatch repair protein MSH6, putative)
- tRNA-intron endonuclease (EC 3.1.27.9): PF3D7_1454100 (tRNA intron endonuclease, putative)
